Organism: Streptococcus equi subsp. zooepidemicus (strain H70)

Sub-pathway: (S)-lactate from pyruvate
Step 1 of 1: L-lactate dehydrogenase, gene ldh (SZO_09420), UniProt C0MFB5, EC 1.1.1.27
  (S)-lactate + NAD(+) = pyruvate + NADH + H(+) [RHEA:23444]
  Regulation: Allosterically activated by fructose 1,6-bisphosphate (FBP).
  Location: Cytoplasm
  Function: Catalyzes the conversion of lactate to pyruvate.
  Evidence for the pathway: by sequence model

Pathway: pyruvate fermentation to lactate (fermentation) in Streptococcus equi subsp. zooepidemicus (strain H70).
